Proposed mechanism showing how RP11-79H23.3 as a ceRNA regulates the PTEN/PI3K/AKT pathway in the pathogenesis and development of BC
LncRNA RP11-79H23.3 Functions as a Competing Endogenous RNA to Regulate PTEN Expression through Sponging hsa-miR-107 in the Development of Bladder Cancer. Hong Chi, et al. Int J Mol Sci. 2018 Sep;19(9):2531. PMC6163378, Figure 8

Schematic diagram of the proposed mechanism showing how RP11-79H23.3 as a ceRNA regulates the PTEN/PI3K/AKT pathway in the pathogenesis and development of BC.

Text mining of the figure suggests these Homo sapiens genes: PIK3R5, AKT2, AKT3, PIK3CA, PIK3R4, AKT1, PIK3R6, PIK3R3, PTEN, PIK3CB, PIK3CG, PIK3CD
